# TIM23 mitochondrial inner membrane pre-sequence translocase complex, motor variant
Organism: Saccharomyces cerevisiae S288C
Complex Portal accession: CPX-539
Also called: TIM23 complex; Mitochondrial inner membrane translocase complex; Inner mitochondrial membrane presequence translocase; Import inner membrane translocase; TIM23-PAM complex

Major pre-protein translocase in the inner membrane of mitochondria, mediates the translocation of N-terminal, positively charged pre-sequence-containing proteins. TIM50 interacts with incoming pre-sequence-carrying pre-proteins as they reach the trans site of the TOM40 complex (CPX-474). Pre-proteins are directed by the intermembrane space-exposed domains of TIM50, and TIM23 to the protein-conducting channel of the TIM23 complex. The pre-sequence translocase-associated motor (PAM) drives the completion of pre-protein translocation into the matrix. In most cases, the pre-sequence is proteolytically removed by the mitochondrial-processing peptidase (CPX-1630).

Properties: Translocation is energetically driven by the electrical membrane potential across the inner membrane where they interact with the ATP-bound state of SSC1 (HSP77/mtHSP70). Upon ATP hydrolysis, SSC1 tightly binds the incoming chain and is released from the TIM23 complex. Repeated SSC1-binding cycles drive complete translocation of the precursor protein. SSC1 is finally released upon exchange of the bound ADP for ATP, a reaction stimulated by MGE1 (GRPE). Membrane-bound PAM16-PAM18 (TIM14-TIM16) regulates the ATPase activity of SSC1. This interaction is stabilised by PAM17 which promotes the PAM16-PAM18 association with the presequence translocase.

Gene Ontology: mitochondrial inner membrane (GO:0005743); mitochondrion targeting sequence binding (GO:0030943); TIM23 mitochondrial import inner membrane translocase complex (GO:0005744); intracellular protein transport (GO:0006886); protein transmembrane transporter activity (GO:0008320); ATPase activity (GO:0016887); ATP binding (GO:0005524)

Components:
- SSC1 (Import motor subunit, mitochondrial, UniProt P0CS90)
- TIM23 (Mitochondrial import inner membrane translocase subunit TIM23, UniProt P32897)
- PAM17 (Presequence translocated-associated motor subunit PAM17, mitochondrial, UniProt P36147)
- MGE1 (GrpE protein homolog, mitochondrial, UniProt P38523)
- TIM17 (Mitochondrial import inner membrane translocase subunit TIM17, UniProt P39515)
- PAM16 (Mitochondrial import inner membrane translocase subunit TIM16, UniProt P42949)
- TIM44 (Mitochondrial import inner membrane translocase subunit TIM44, UniProt Q01852)
- TIM50 (Mitochondrial import inner membrane translocase subunit TIM50, UniProt Q02776)
- PAM18 (Mitochondrial import inner membrane translocase subunit TIM14, UniProt Q07914)

PDB structures: 2guz
Evidence: biological system reconstruction evidence based on inference from background scientific knowledge used in manual assertion (ECO:0005547)
References: PMID 16107694, PMID 16911507, PMID 17263664, PMID 32074073